ASPRV1: innate immunity interactions
Curated in InnateDB. Organism: Homo sapiens.

ASPRV1 cleaves FLG (cleavage reaction; FLG as enzyme target, ASPRV1 as enzyme). cleavage assay, PMID 21542132